Organism: Rattus norvegicus
Source: CORUM 5.0

Subunits:
Bet1
Stx5
Vamp7
Vti1a

Complex: SNARE complex (Bet1,Stx5, Vamp7, Vti1a)